# Pavinetant (USAN/INN)
KEGG drug D11345

Properties:
* Formula: C26H25N3O3S
* Exact mass: 459.1617
* Mol weight: 459.56

Efficacy:
* Hormone modulator, Tachykinin receptor 3 antagonist

Targets:
* TACR3 (NK3R)

Classification:
* Target-based classification of drugs > G Protein-coupled receptors > Rhodopsin family > Tachykinin > TACR3 (NK3R)

Comment:
* Treatment of polycystic ovary syndrome

Cross-references:
* CAS: 941690-55-7
* PubChem: 384585323
